Pathway figure: Kinetics and product analysis of the reaction catalysed by recombinant homoaconitase from Thermus thermophilus
Paper: Kinetics and product analysis of the reaction catalysed by recombinant homoaconitase from Thermus thermophilus. Yunhua Jia, et al. Biochem J. 2006 Jun 15;396(Pt 3):479-485. PMC1482822, F1

Caption: CS, citrate synthase; IPMS, (S)-2-isopropylmalate synthase; IPMDH, (2R,3S)-3-isopropylmalate dehydrogenase; MCS, (2S,3S)-2-methylcitrate synthase; MCD, 2-methylcitrate dehydratase.
